Pathway figure: Targeting EGFR and Src Pathways in Head and Neck Cancer
Paper: Targeting EGFR and Src Pathways in Head and Neck Cancer. Ann Marie Egloff, et al. Semin Oncol. ;35(3):286-297. PMC2587085, F1
Candidate Homo sapiens genes, from OCR of the figure and alias matching: SRC, EGFR, ERBB4, ERBB2, ERBB3

Caption: Receptor tyrosine kinases (RTKs), G-protein-coupled receptors (GPCRs), and integrins can activate Src kinases independent of EGFR activation. Primary pathways mediated by Src kinases include the signal transducers and activators of transcription (STAT) pathway and PI-3 kinase (PI3K)—Akt axis in addition to the activation of focal adhesion kinase (FAK). Primary pathway components, relevant inhibitors, and cellular consequences of activation are presented. Arrows indicate activation either direct or indirect
